carbazole
Fundulus heteroclitus, Comparative Toxicogenomics Database, MeSH C041514

Carbazole results in increased activity of protein:
- CYP1A (PMID 16268154)

Interactions in context:
- [beta-Naphthoflavone co-treated with carbazole] results in decreased activity of CYP1A protein (PMID 16268154)
